Reaction: lactoyl-CoA hydro-lyase
KEGG reaction R02963

Equation:
Lactoyl-CoA <=> Propenoyl-CoA + H2O

Compounds:
* H2O (C00001, H2O)
* Lactoyl-CoA (C00827, C24H40N7O18P3S)
* Propenoyl-CoA (C00894, C24H38N7O17P3S)

Substrate-product pairs:
* Lactoyl-CoA / Propenoyl-CoA (RC00818)

Pathways:
* Propanoate metabolism (map00640)
* Styrene degradation (map00643)
* Metabolic pathways (map01100)
* Microbial metabolism in diverse environments (map01120)

Enzymes:
* lactoyl-CoA dehydratase (EC 4.2.1.54)

Orthologs:
* lactoyl-CoA dehydratase subunit alpha (lcdA, K20626)
* lactoyl-CoA dehydratase subunit beta (lcdB, K20627)

Cross-references:
* RHEA: 34694
